EC 3.4.22.65: peptidase 1 (mite) (BRENDA) (part 2 of 3)
Reaction: broad endopeptidase specificity

Perfetti, L.; Ferrari, M.; Galdi, E.; Pozzi, V.; Cottica, D.; Grignani, E.; Minoia, C.; Moscato, G. House dust mites (Der p 1, Der f 1), cat (Fel d 1) and cockroach (Bla g 2) allergens in indoor work-places (offices and archives) (2004), Sci. Total Environ., 328, 15-21.
Organisms: Dermatophagoides farinae
Application: medicine (upholstered seats in workplaces in Italy may constitue a significant reservoir of Der f1, significant correlation between indoor temperature and Der f 1 levels on floors, expressed per surface (no correlation when levels were expressed per weight), no correlation between concentration of mite allergen and geographical location, floor above ground, type of ventilation and indoor humidity, exposure to this allergen in workplaces may represent a risk factor for elicitation of symptoms and/or induction/maintenance of inflammation in allergic individuals and for sensitization)
Names used: Der f 1

Zhang, J.; Hamilton, J.M.; Garrod, D.R.; Robinson, C. Interactions between mature Der p 1 and its free prodomain indicate membership of a new family of C1 peptidases (2007), Allergy, 62, 1302-1309.
Organisms: Dermatophagoides pteronyssinus
Substrates and products: Der p 1 propiece + H2O -> ? (potent competitive inhibitor of Der p 1. The Der p 1 propiece behaves as a substrate and is fully degraded during this interaction. The rapid inactivation of Der p 1 prodomain is a mechanism that may contribute to the potency of this allergen)
Inhibitors (-): Der p 1 propiece (potent competitive inhibitor of Der p 1. The Der p 1 propiece behaves as a substrate and is fully degraded during this interaction)
Post-translational modification: proteolytic modification (the Der p 1 propiece is a potent competitive inhibitor of Der p 1. The Der p 1 propiece behaves as a substrate and is fully degraded during this interaction. The rapid inactivation of Der p 1 prodomain is a mechanism that may contribute to the potency of this allergen)
Cloning: the propiece of Der p 1 is PCR cloned and expressed in Escherichia coli
Names used: Der p 1

Meno Kar, M.K.; Thorsted Peter , T.P.; Ipsen Henri, I.H.; Kristensen Ol, K.O.; Larsen Jorgen , L.J.; Spangfort Michael , S.M.; Gajhede Michae, G.M.; Lund Kaar, L.K. The metal binding site of the major house dust mite allergen Der p 1 (2006), J. Allergy Clin. Immunol., 118, 971-971.
Organisms: Dermatophagoides pteronyssinus
Protein: DERP1 (P08176)
Metals and ions: a flexible metal binding site is present in pro-Der p 1

Deb, R.; Shakib, F.; Reid, K.; Clark, H. Major house dust mite allergens Dermatophagoides pteronyssinus 1 and Dermatophagoides farinae 1 degrade and inactivate lung surfactant proteins A and D (2007), J. Biol. Chem., 282, 36808-36819.
Organisms: Dermatophagoides pteronyssinus
Natural substrates and products: lung surfactant protein A + H2O -> ? (degradation of lung surfactant protein A and lung surfactant protein D is associated with diminished binding to carbohydrates and to Dermatophagoides pteronyssinus allergen 1 itself and diminishes capacity to agglutinate bacteria. The degradation and consequent inactivation of lung surfactant protein A and lung surfactant protein D may be a novel mechanism to account for the potent allergenicity of the dust mite allergen); lung surfactant protein D + H2O -> ? (degradation of lung surfactant protein A and lung surfactant protein D is associated with diminished binding to carbohydrates and to Dermatophagoides pteronyssinus allergen 1 itself and diminishes capacity to agglutinate bacteria. The degradation and consequent inactivation of lung surfactant protein A and lung surfactant protein D may be a novel mechanism to account for the potent allergenicity of the dust mite allergen)
Substrates and products: lung surfactant protein A + H2O -> ?; lung surfactant protein D + H2O -> ?
Names used: Der p 1

Kikuchi, Y.; Takai, T.; Kuhara, T.; Ota, M.; Kato, T.; Hatanaka, H.; Ichikawa, S.; Tokura, T.; Akiba, H.; Mitsuishi, K.; Ikeda, S.; Okumura, K.; Ogawa, H. Crucial commitment of proteolytic activity of a purified recombinant major house dust mite allergen Der p1 to sensitization toward IgE and IgG responses (2006), J. Immunol., 177, 1609-1617.
Organisms: Dermatophagoides pteronyssinus
Natural substrates and products: the efficient in vivo responses, including production of IgE and IgG against the highly purified rDer p 1, are dependent on the cysteine protease activity in mice. The three types of rDer p 1 differing in function or structure elicit distinctly different immune responses
Names used: allergen Der p1

Nakamura, T.; Hirasawa, Y.; Takai, T.; Mitsuishi, K.; Okuda, M.; Kato, T.; Okumura, K.; Ikeda, S.; Ogawa, H. Reduction of skin barrier function by proteolytic activity of a recombinant house dust mite major allergen Der f 1 (2006), J. Invest. Dermatol., 126, 2719-2723.
Organisms: Dermatophagoides farinae
Natural substrates and products: recombinant Der f 1 activated with L-cysteine reduces the barrier function of the skin in dose- and time-dependent manners. The reduction is dependent on its proteolytic activity
Names used: Der f 1

Szalai, K.; Fuhrmann, J.; Pavkov, T.; Scheidl, M.; Wallmann, J.; Braemswig, K.H.; Vrtala, S.; Scheiner, O.; Keller, W.; Saint-Remy, J.M.; Neumann, D.; Pali-Schoell, I.; Jensen-Jarolim, E. Mimotopes identify conformational B-cell epitopes on the two major house dust mite allergens Der p 1 and Der p 2 (2008), Mol. Immunol., 45, 1308-1317.
Organisms: Dermatophagoides pteronyssinus
Application: medicine (mimotopes identify conformational B-cell epitopes on the house dust mite allergen Der p 1. These mimotopes are potential candidates for the directed induction of blocking antibodies and epitope-specific immunotherapy of mite allergy)
Names used: allergen Der p

Lienard, D.; Tran Dinh, O.; van Oort, E.; Van Overtvelt, L.; Bonneau, C.; Wambre, E.; Bardor, M.; Cosette, P.; Didier-Laurent, A.; de Borne, F.D.; Delon, R.; van Ree, R.; Moingeon, P.; Faye, L.; Gomord, V. Suspension-cultured BY-2 tobacco cells produce and mature immunologically active house dust mite allergens (2007), Plant Biotechnol. J., 5, 93-108.
Organisms: Dermatophagoides pteronyssinus
Application: diagnostics (suspension-cultured BY-2 tobacco cells represent a low cost and environmentally safe expression system suitable to produce recombinant allergens from Dermatophagoides pteronyssinus under a form appropriate for diagnostic and therapeutic purposes)

Zhang, J.; Saint-Remy, J.M.; Garrod, D.R.; Robinson, C. Comparative enzymology of native and recombinant house dust mite allergen Der p 1 (2009), Allergy, 64, 469-477.
Organisms: Dermatophagoides pteronyssinus
Substrates and products: (2-aminobenzoyl)-Val-Ala-norLeu-Ser-Tyr(3-NO2)-Asp + H2O -> ? (ADZ 50,059); N-Bz-Phe-Val-Arg-p-nitroanilide + H2O -> ?
Activators (+): dithiothreitol
Inhibitors (-): Der p 1 allergen (ADZ 50,000, irreversible inactivation, active site titrant); Der p 1 prodomain (PP-02, recombinant, apparently competitive)
IC50: 0.000051 mM for Der p 1 prodomain (recombinant Der p 1, expressed in Pichia pastoris); 0.0000569 mM for Der p 1 prodomain (Der p 1 purified from Dermatophagoides pteronyssinus)
KM: 0.0154 mM for (2-aminobenzoyl)-Val-Ala-norLeu-Ser-Tyr(3-NO2)-Asp (Der p 1 purified from Dermatophagoides pteronyssinus); 14.4 mM for (2-aminobenzoyl)-Val-Ala-norLeu-Ser-Tyr(3-NO2)-Asp (recombinant Der p 1, expressed in Pichia pastoris)
Molecular weight: recombinant Der p 1 and Der p 1 purified from Dermatophagoides pteronyssinus show differences in glycosylation; 25000 Da (gel filtration, Der p 1 purified from Dermatophagoides pteronyssinus); 36000-60000 Da (smear from 36 to 60 kDa, SDS-PAGE, recombinant Der p 1, expressed in Pichia pastoris); 55000 Da (average molecular weight, gel filtration, recombinant Der p 1, expressed in Pichia pastoris)
Cloning: expressed in Pichia pastoris
Names used: Der p 1 (automaturation product of proDer p 1 (proDer p 1.0105 isoform))

Cui, Y.; Zhou, P.; Peng, J.; Peng, M.; Zhou, Y.; Lin, Y.; Liu, L. Cloning, sequence analysis, and expression of cDNA coding for the major house dust mite allergen, Der f 1, in Escherichia coli (2008), Braz. J. Med. Biol. Res., 41, 380-388.
Organisms: Dermatophagoides farinae
Protein: Q58A71
Subunits: x * 34000, SDS-PAGE
Molecular weight: 34000 Da (x * 34000, SDS-PAGE)
pI: 5.66 (calculated)
Names used: Der f 1

Walgraffe, D.; Matteotti, C.; El Bakkoury, M.; Garcia, L.; Marchand, C.; Bullens, D.; Vandenbranden, M.; Jacquet, A. A hypoallergenic variant of Der p 1 as a candidate for mite allergy vaccines (2009), J. Allergy Clin. Immunol., 123, 1150-1156.
Organisms: Dermatophagoides pteronyssinus
Subunits: x * 29000, ProDer p1, SDS-PAGE; x * 35000, recombinant ProDer p1 (Escherichia coli), SDS-PAGE; monomer (recombinant ProDer p 1 (CHO cell), gel filtration)
Molecular weight: 29000 Da (x * 29000, ProDer p1, SDS-PAGE); 35000 Da (x * 35000, recombinant ProDer p1 (Escherichia coli), SDS-PAGE)
Cloning: ProDer p 1
Renaturation: ProDer p 1, refolding after solubilization in urea
Names used: Der p 1

Maneechotesuwan, K.; Wamanuttajinda, V.; Kasetsinsombat, K.; Huabprasert, S.; Yaikwawong, M.; Barnes, P.J.; Wongkajornsilp, A. Der p 1 suppresses indoleamine 2, 3-dioxygenase in dendritic cells from house dust mite-sensitive patients with asthma (2009), J. Allergy Clin. Immunol., 123, 239-248.
Organisms: Dermatophagoides pteronyssinus
Names used: Der p 1

Chruszcz, M.; Chapman, M.D.; Vailes, L.D.; Stura, E.A.; Saint-Remy, J.M.; Minor, W.; Pomes, A. Crystal structures of mite allergens Der f 1 and Der p 1 reveal differences in surface-exposed residues that may influence antibody binding (2009), J. Mol. Biol., 386, 520-530.
Organisms: Dermatophagoides farinae, Dermatophagoides pteronyssinus
Metals and ions: Ca2+ [Dermatophagoides pteronyssinus]
Subunits: monomer (crystal structure: analysis of the accessible surface area upon dimerization, dimer corresponds most probably to the inactive form) [Dermatophagoides pteronyssinus]; monomer (gel filtration, pH 7.5) [Dermatophagoides farinae]
Names used: Der f 1 [Dermatophagoides farinae]; Der p 1 [Dermatophagoides pteronyssinus]

Spertini, F.; Berney, M.; Foradini, F.; Roulet, C.A. Major mite allergen Der f 1 concentration is reduced in buildings with improved energy performance (2010), Allergy, 65, 623-629.
Organisms: Dermatophagoides farinae, Dermatophagoides pteronyssinus
Names used: allergen Der f 1 [Dermatophagoides farinae]; allergen Der p 1 [Dermatophagoides pteronyssinus]

Asturias, J.A.; Ibarrola, I.; Arilla, M.C.; Vidal, C.; Ferrer, A.; Gamboa, P.M.; Vinuela, J.E.; Sanz, M.L.; Andreu, C.; Martinez, A. Engineering of major house dust mite allergens Der p 1 and Der p 2 for allergen-specific immunotherapy (2009), Clin. Exp. Allergy, 39, 1088-1098.
Organisms: Dermatophagoides pteronyssinus
Variants: hybrid molecules from parts of Der p 1 and Der p2 are constructed
Cloning: Der p 1.0124 (according to the IUIS-WHO Allergen Nomenclature Subcommittee)
Purification: ammonium sulfate precipitation, gel filtration, ion exchange chromatography
Names used: allergen Der p 1

Horlock, C.; Shakib, F.; Jones, N.S.; Sewell, H.F.; Ghaemmaghami, A.M. Differential protein expression by dendritic cells from atopic and non-atopic individuals after stimulation by the major house dust mite allergen Der p 1 (2009), Int. Arch. Allergy Immunol., 150, 237-251.
Organisms: Dermatophagoides pteronyssinus
Names used: allergen Der p 1

Takai, T.; Kato, T.; Hatanaka, H.; Inui, K.; Nakazawa, T.; Ichikawa, S.; Mitsuishi, K.; Ogawa, H.; Okumura, K. Modulation of allergenicity of major house dust mite allergens Der f 1 and Der p 1 by interaction with an endogenous ligand (2009), J. Immunol., 183, 7958-7965.
Organisms: Dermatophagoides farinae, Dermatophagoides pteronyssinus
Inhibitors (-): cystatin A [Dermatophagoides farinae, Dermatophagoides pteronyssinus]
Variants: C35S (catalytic site mutant, expressed in Saccharomyces cerevisiae) [Dermatophagoides farinae]; N52Q (molecular weight identical with that of natural allergen) [Dermatophagoides pteronyssinus]; N53Q (molecular weight identical with that of natural allergen) [Dermatophagoides farinae]
Cloning: expressed in Saccharomyces cerevisiae [Dermatophagoides farinae]
Purification: column chromatography [Dermatophagoides farinae]
Names used: allergen Der f 1 [Dermatophagoides farinae]; allergen Der p 1 [Dermatophagoides pteronyssinus]

Bussieres, L.; Bordas-Le Floch, V.; Bulder, I.; Chabre, H.; Nony, E.; Lautrette, A.; Berrouet, C.; Nguefeu, Y.; Horiot, S.; Baron-Bodo, V.; Van Overtvelt, L.; De Conti, A.M.; Schlegel, A.; Maguet, N.; Mouz, N.; Lemoine, P.; Batard, T.; Moingeon, P. Recombinant fusion proteins assembling Der p 1 and Der p 2 allergens from Dermatophagoides pteronyssinus (2010), Int. Arch. Allergy Immunol., 153, 141-151.
Organisms: Dermatophagoides pteronyssinus
Protein: DERP7 (P49273)
Substrates and products: Z-Phe-Arg-4-methylcoumarin 7-amide + H2O -> Z-Phe-Arg + 7-amino-4-methylcoumarin
Function: physiological function (the isozymes have allergenic potential in humans)
Variants: C132V (site-directed mutagenesis, Der p 1 catalytic site mutant); development of chimeras assembling Der p 1 and Der p 2 allergens. Mutations in the Der p 1 catalytic site are also engineered
pH optimum: 7 (assay at)
Temperature optimum: 37 °C (assay at)
Cloning: expression of His-tagged fusion proteins encompassing Der p 2 with either mature or proDer p 1 in Escherichia coli strain BL21 (DE3) and Origami2 (DE3), or in Pichia pastoris strain GS115 or X33. Four fusion proteins are expressed in Escherichia coli as inclusion bodies, whereas only chimeras comprising proDer p 1 are obtained in yeast
Purification: recombinant His-tagged fusion proteins by nickel affinity chromatography using a His-Trap column under denaturing conditions with 20 m M sodium phosphate, pH 7.0, 0.5 M NaCl, 0.05% Tween 20, 8 M urea, 1 mM DTT, 0.03 M imidazole as binding buffer, and 20 mM sodium phosphate, pH 7.8, 0.05% Tween 20, 8 M urea, 1 mM DTT, 1 M imidazole as elution buffer
Renaturation: recombinant His-tagged fusion proteins encompassing Der p 2 with either mature or proDer p 1 from Escherichia coli inclusion bodies with purification via denaturating nickel affinity chromatography
Application: medicine (chimeras assembling Der p 1 and Der p 2 allergens are potential candidate vaccines against house dust mite allergy. But significant solubility and stability issues can limit the application of such chimeras for immunotherapy or diagnostic)

Mueller, G.A.; Edwards, L.L.; Aloor, J.J.; Fessler, M.B.; Glesner, J.; Pomes, A.; Chapman, M.D.; London, R.E.; Pedersen, L.C. The structure of the dust mite allergen Der p 7 reveals similarities to innate immune proteins (2010), J. Allergy Clin. Immunol., 125, 909-917.e4.
Organisms: Dermatophagoides pteronyssinus
Protein: DERP7 (P49273)
Substrates and products: Der p 7 binds a bacterially-derived lipid product, a common feature of some allergens, ligand binding analysis by NMR analysis
Function: the Group 7 as well as the Group 2 mite allergens are structurally similar to different proteins in the TLR pathway; physiological function (Der p 7 elicits strong IgE antibody and T-cell responses in mite allergic patients. Sensitization to house dust mite allergens is strongly correlated with asthma. The allergen function may contribute to allergenicity, e.g. the protease activity of Group 1 mite allergens, and the interaction with the innate immune system by Group 2 mite allergens)
Post-translational modification: glycoprotein (different levels of glycosylation or isozymes)
Subunits: x * 22200, about, mature Der p 7, sequence calculation, x * 24000-31000, SDS-PAGE; Der p 7 has an elongated structure with two 4-stranded anti-parallel beta-sheets which wrap around a long C-terminal helix, NMR analysis of His-tagged Der p 7, overview
Molecular weight: 22200 Da (x * 22200, about, mature Der p 7, sequence calculation, x * 24000-31000, SDS-PAGE)
Crystal structure: recombinant Der p 7-MBP fusion protein, mixing of 0.001 ml of 27 mg/mL protein in 25 mM HEPES, pH 7.4, 75 mM NaCl, and 5 mM maltose, with 00.001 ml of reservoir solution containing 42.5 mM Tris pH 8.5, 12.75% PEG 4000, 85 mM lithium sulfate, and 7.5% glycerol, 4°C, 1 week, X-ray diffraction structure determination and analysis at 2.35 A resolution, molecular replacement
Cloning: expression of Der p 7-MBP fusion protein and His6-tagged Der p 7 in Escherichia coli Rosetta2(DE3) pLacI cells
Purification: recombinant Der p 7-MBP fusion protein Der p 7 from Escherichia coli Rosetta2(DE3) pLacI cells by amylose affinity chromatography and gel filtration. Recombinant His6-tagged Der p 7 from Escherichia coli Rosetta2(DE3) pLacI cells by alternating nickel affinity and anion exchange chromatography
Names used: Der p 7; dust mite allergen Der p 7

Herman, J.; Thelen, N.; Smargiasso, N.; Mailleux, A.C.; Luxen, A.; Cloes, M.; De Pauw, E.; Chevigne, A.; Galleni, M.; Dumez, M.E. Der p 1 is the primary activator of Der p 3, Der p 6 and Der p 9 the proteolytic allergens produced by the house dust mite Dermatophagoides pteronyssinus (2014), Biochim. Biophys. Acta, 1840, 1117-1124.
Organisms: Dermatophagoides pteronyssinus
Protein: DERP1 (P08176)
Natural substrates and products: pro-Der p 3 + H2O -> Der p 3 + Der p 3 propeptide (activation); pro-Der p 6 + H2O -> Der p 6 + Der p 6 propeptide (activation); pro-Der p 9 + H2O -> Der p 9 + Der p 9 propeptide (activation)
Substrates and products: pro-Der p 3 + H2O -> Der p 3 + Der p 3 propeptide (activation, the enzyme Der p 1 cleaves the substrate between the P1 and P'1 positions of the activation site of the zymogen); pro-Der p 6 + H2O -> Der p 6 + Der p 6 propeptide (pro-Der p 6 zymogen is recombinantly produced in Pichia pastoris, activation mechanism analysis by mite protease Der p 1, overview. The enzyme Der p 1 cleaves the substrate between the P1 and P'1 positions of the activation site of the zymogen. The N-terminal sequence of rDer p 6 is V35IGGDQ. The propeptide of proDer p 6 inhibits the proteolytic activity of protease Der p 6, but once cleaved, it is degraded by the protease); pro-Der p 9 + H2O -> Der p 9 + Der p 9 propeptide (activation, the enzyme Der p 1 cleaves the substrate between the P1 and P'1 positions of the activation site of the zymogen)
Inhibitors (-): Der p 1 propeptide (the propeptide of 80 amino acids plays an essential role in zymogen folding (as an intramolecular chaperone) and in the inhibition of its own enzymatic activity)
Function: evolution (enzyme Der p 1 is a cysteine protease from the papain family); activation mechanism analysis of the two other serine proteases, Der p 6 (chymotrypsin-like) and Der p 9 (collagenase)zymogen by mite protease Der p 1, overview; physiological function (the enzyme is is the primary activator of Der p 3, Der p 6 and Der p 9 the proteolytic allergens produced by the house dust mite Dermatophagoides pteronyssinus. Der p 1 in either its recombinant formor in the natural context of house dustmite extracts specifically cleaves all zymogens, thus establishing its role as a major activator of both mite cysteine and serine proteases)
Source tissue: midgut (immunohistochemic localisation of the enzyme)
Post-translational modification: proteolytic modification (the Der p 1 enzyme propeptide of 80 amino acids plays an essential role in zymogen folding as an intramolecular chaperone and in the inhibition of its own enzymatic activity)
Names used: Der p 1

Li, C.; Jiang, Y.; Guo, W.; Liu, Z. Production of a chimeric allergen derived from the major allergen group 1 of house dust mite species in Nicotiana benthamiana (2013), Hum. Immunol., 74, 531-537.
Organisms: Dermatophagoides farinae, Dermatophagoides pteronyssinus
Protein: Q58A71 (preproenzyme) [Dermatophagoides farinae]; DERP1 (P08176) [Dermatophagoides pteronyssinus]
Function: the enzyme is a group 1 mite allergen [Dermatophagoides pteronyssinus, Dermatophagoides farinae]
Variants: construction of a chimeric allergen R8, derived from the major allergen group 1 of house dust mites species, Dermatophagoides farinae and Dermatophagoides pteronyssinus [Dermatophagoides pteronyssinus, Dermatophagoides farinae]
Cloning: recombinant expression of C-terminally His6-tagged chimeric allergen R8, derived from the major allergen group 1 of house dust mites species, Dermatophagoides farinae and Dermatophagoides pteronyssinus, in leaves of Nicotiana benthamiana via transfection with Agrobacterium tumefaciens strain GV3101 [Dermatophagoides pteronyssinus]; recombinant expression of C-terminally His6-tagged wild-type enzyme and chimeric allergen R8, derived from the major allergen group 1 of house dust mites species, Dermatophagoides farinae and Dermatophagoides pteronyssinus, in leaves of Nicotiana benthamiana via transfection with Agrobacterium tumefaciens strain GV3101 [Dermatophagoides farinae]
Purification: recombinant His6-tagged chimeric allergen R8 from Nicotiana benthamiana leaves by affinity chromatography to homogeneity under denaturing conditions [Dermatophagoides pteronyssinus]; recombinant His6-tagged wild-type enzyme and chimeric allergen R8 from Nicotiana benthamiana leaves by affinity chromatography to homogeneity under denaturing conditions [Dermatophagoides farinae]
Renaturation: recombinant His6-tagged chimeric allergen R8 from Nicotiana benthamiana leaves after purification by affinity chromatography under denaturing conditions, refolding by dialysis against decreasing concentrations of urea [Dermatophagoides pteronyssinus]; recombinant His6-tagged wild-type enzyme and chimeric allergen R8 from Nicotiana benthamiana leaves after purification by affinity chromatography under denaturing conditions, refolding by dialysis against decreasing concentrations of urea [Dermatophagoides farinae]
Names used: ProDer f 1 [Dermatophagoides farinae]; ProDer p 1 [Dermatophagoides pteronyssinus]

Henriquez, O.A.; Den Beste, K.; Hoddeson, E.K.; Parkos, C.A.; Nusrat, A.; Wise, S.K. House dust mite allergen Der p 1 effects on sinonasal epithelial tight junctions (2013), Int. Forum Allergy Rhinol., 3, 630-635.
Organisms: Dermatophagoides pteronyssinus
Protein: DERP1 (P08176)
Function: physiological function (sinonasal epithelial exposure to house dust mite antigen enzyme Der p 1 decreases expression of tight junction proteins, representing a potential mechanism for increased permeability and presentation of antigens across the sinonasal epithelial layer. Enzyme Der p 1-exposed human sinonasal cells show a marked decrease in transepithelial resistance when compared to control cells, with decreased expression of tight junction proteins claudin-1 and junction adhesion molecule-A (JAM-A). Epithelial permeability is highly dependent upon the integrity of tight junctions, cell-cell adhesion complexes located at the apical aspect of the lateral membrane of polarized epithelial cells. Importance of Der p 1 cysteine protease activity directed against airway epithelia)
Names used: Der p 1; house dust mite allergen

Newton, G.K.; Perrior, T.R.; Jenkins, K.; Major, M.R.; Key, R.E.; Stewart, M.R.; Firth-Clark, S.; Lloyd, S.M.; Zhang, J.; Francis-Newton, N.J.; Richardson, J.P.; Chen, J.; Lai, P.; Garrod, D.R.; Robinson, C. The discovery of potent, selective, and reversible inhibitors of the house dust mite peptidase allergen Der p 1: an innovative approach to the treatment of allergic asthma (2014), J. Med. Chem., 57, 9447-9462.
Organisms: Dermatophagoides pteronyssinus
Protein: DERP1 (P08176)
Inhibitors (-): (3S)-3-([N-[(2S)-3,3-dimethyl-2-(1-oxo-1,3-dihydro-2H-isoindol-2-yl)butanoyl]-L-alanyl]amino)-4-methyl-2-oxo-N-(4-sulfamoylbenzyl)pentanamide; (3S)-N-benzyl-3-([N-[(2S)-3,3-dimethyl-2-(1-oxo-1,3-dihydro-2H-isoindol-2-yl)butanoyl]-L-alanyl]amino)-4-methyl-2-oxopentanamide; (3S)-N-[4-[(dimethylamino)methyl]benzyl]-3-([N-[(2S)-3,3-dimethyl-2-(1-oxo-1,3-dihydro-2H-isoindol-2-yl)butanoyl]-L-alanyl]amino)-4-methyl-2-oxopentanamide; 3-methyl-N-(naphthalen-1-ylcarbonyl)-L-valyl-N-[(3S)-1-(cyclohexylamino)-4-methyl-1,2-dioxopentan-3-yl]-L-alaninamide; 3-methyl-N-(pyridin-4-ylcarbonyl)-L-valyl-N-[(3S)-1-(cyclohexylamino)-4-methyl-1,2-dioxopentan-3-yl]-L-alaninamide; 3-methyl-N-(quinolin-4-ylcarbonyl)-L-valyl-N-[(3S)-1-(benzylamino)-4-methyl-1,2-dioxopentan-3-yl]-L-alaninamide; 3-methyl-N-(quinolin-4-ylcarbonyl)-L-valyl-N-[(3S)-1-(cyclohexylamino)-4-methyl-1,2-dioxopentan-3-yl]-L-alaninamide; 3-methyl-N-(quinolin-4-ylcarbonyl)-L-valyl-N-[(3S)-4-methyl-1,2-dioxo-1-([2-oxo-2-[4-(propan-2-yl)piperazin-1-yl]ethyl]amino)pentan-3-yl]-L-alaninamide; 3-methyl-N-[(1-methylpiperidin-4-yl)carbonyl]-L-valyl-N-[(3S)-1-(benzylamino)-4-methyl-1,2-dioxopentan-3-yl]-L-alaninamide; 4-([[(3S)-3-([N-[(2S)-3,3-dimethyl-2-(1-oxo-1,3-dihydro-2H-isoindol-2-yl)butanoyl]-L-alanyl]amino)-4-methyl-2-oxopentanoyl]amino]methyl)-N-methylbenzamide; inhibition efficiency in vivo, overview; N-(naphthalen-1-ylcarbonyl)-L-phenylalanyl-N-[(3S)-4-methyl-1-[[2-(4-methylpiperazin-1-yl)-2-oxoethyl]amino]-1,2-dioxopentan-3-yl]-L-alaninamide; N-benzoyl-3-methyl-L-valyl-N-[(3S)-1-(benzylamino)-4-methyl-1,2-dioxopentan-3-yl]-L-alaninamide; N-benzoyl-3-methyl-L-valyl-N-[(3S)-1-(cyclohexylamino)-4-methyl-1,2-dioxopentan-3-yl]-L-alaninamide; N-benzoyl-3-methyl-L-valyl-N-[(3S)-1-(cyclopropylamino)-4-methyl-1,2-dioxopentan-3-yl]-L-alaninamide; N-benzoyl-3-methyl-L-valyl-N-[(3S)-1-([4-[(dimethylamino)methyl]benzyl]amino)-4-methyl-1,2-dioxopentan-3-yl]-L-alaninamide; N-benzoyl-3-methyl-L-valyl-N-[(3S)-1-amino-4-methyl-1,2-dioxopentan-3-yl]-L-alaninamide; N-benzoyl-3-methyl-L-valyl-N-[(3S)-4-methyl-1,2-dioxo-1-[(1H-pyrazol-4-ylmethyl)amino]pentan-3-yl]-L-alaninamide; N-benzoyl-3-methyl-L-valyl-N-[(3S)-4-methyl-1,2-dioxo-1-[(4-sulfamoylbenzyl)amino]pentan-3-yl]-L-alaninamide; N-benzoyl-3-methyl-L-valyl-N-[(3S)-4-methyl-1,2-dioxo-1-[[(1R)-1-phenylethyl]amino]pentan-3-yl]-L-alaninamide; N-benzoyl-3-methyl-L-valyl-N-[(3S)-4-methyl-1,2-dioxo-1-[[(1S)-1-phenylethyl]amino]pentan-3-yl]-L-alaninamide; N-benzoyl-3-methyl-L-valyl-N-[(3S)-4-methyl-1,2-dioxo-1-[[4-(trifluoromethyl)benzyl]amino]pentan-3-yl]-L-alaninamide; N-benzoyl-3-methyl-L-valyl-N-[(3S)-4-methyl-1-(methylamino)-1,2-dioxopentan-3-yl]-L-alaninamide; N-benzoyl-3-methyl-L-valyl-N-[(3S)-4-methyl-1-[[2-(4-methylpiperazin-1-yl)-2-oxoethyl]amino]-1,2-dioxopentan-3-yl]-L-alaninamide; N-benzoyl-b,b-dimethyl-L-phenylalanyl-N-[(3S)-1-(benzylamino)-4-methyl-1,2-dioxopentan-3-yl]-L-alaninamide; N-benzoyl-L-phenylalanyl-N-[(3S)-1,2-dioxo-1-(pyrrolidin-1-yl)heptan-3-yl]-L-alaninamide; N-benzoyl-L-phenylalanyl-N-[(3S)-1-(benzylamino)-4-methyl-1,2-dioxopentan-3-yl]-L-alaninamide; N-benzoyl-L-phenylalanyl-N-[(3S)-1-(cyclohexylamino)-1,2-dioxoheptan-3-yl]-L-alaninamide; N-benzoyl-L-phenylalanyl-N-[(3S)-1-(cyclohexylamino)-4,4-dimethyl-1,2-dioxopentan-3-yl]-L-alaninamide; N-benzoyl-L-phenylalanyl-N-[(3S)-1-(cyclohexylamino)-4-methyl-1,2-dioxopentan-3-yl]-L-alaninamide; N-benzoyl-L-phenylalanyl-N-[(3S)-1-(cyclohexylamino)-4-methyl-1,2-dioxopentan-3-yl]-L-norvalinamide; N-benzoyl-L-phenylalanyl-N-[(3S)-1-[[2-(3,4-dihydroisoquinolin-2(1H)-yl)-2-oxoethyl]amino]-4-methyl-1,2-dioxopentan-3-yl]-L-alaninamide; N-benzoyl-L-phenylalanyl-N-[(3S)-1-[[2-(4,4-dimethylpiperazin-4-ium-1-yl)-2-oxoethyl]amino]-4-methyl-1,2-dioxopentan-3-yl]-L-alaninamide; N-benzoyl-L-phenylalanyl-N-[(3S)-2-oxo-1-(pyrrolidin-1-yl)heptan-3-yl]-L-alaninamide; N-benzoyl-L-phenylalanyl-N-[(3S)-4-methyl-1,2-dioxo-1-(tetrahydro-2H-pyran-4-ylamino)pentan-3-yl]-L-alaninamide; N-benzoyl-L-phenylalanyl-N-[(3S)-4-methyl-1,2-dioxo-1-([2-oxo-2-[4-(propan-2-yl)piperazin-1-yl]ethyl]amino)pentan-3-yl]-L-alaninamide
Inhibitors (-): N-benzoyl-L-phenylalanyl-N-[(3S)-4-methyl-1,2-dioxo-1-[[2-oxo-2-(piperidin-1-yl)ethyl]amino]pentan-3-yl]-L-alaninamide; N-benzoyl-L-phenylalanyl-N-[(3S)-4-methyl-1-[(1-methylpiperidin-4-yl)amino]-1,2-dioxopentan-3-yl]-L-alaninamide; N-benzoyl-L-phenylalanyl-N-[(3S)-4-methyl-1-[[(2S)-1-(4-methylpiperazin-1-yl)-1-oxopropan-2-yl]amino]-1,2-dioxopentan-3-yl]-L-alaninamide; N-benzoyl-L-phenylalanyl-N-[(3S)-4-methyl-1-[[2-(4-methylpiperazin-1-yl)-2-oxoethyl]amino]-1,2-dioxopentan-3-yl]-L-alaninamide; N-benzoyl-L-phenylalanyl-N-[(3S)-4-methyl-1-[[2-(morpholin-4-yl)-2-oxoethyl]amino]-1,2-dioxopentan-3-yl]-L-alaninamide; N-benzoyl-L-valyl-N-[(3S)-1-(benzoyloxy)-2-oxoheptan-3-yl]-L-alaninamide (irreversible inhibitor); N-[(1,1-dimethylpiperidinium-4-yl)carbonyl]-3-methyl-L-valyl-N-[(3S)-1-(benzylamino)-4-methyl-1,2-dioxopentan-3-yl]-L-alaninamide; N-[(1S)-2-[[(2S)-1-[[(3S)-4-methyl-1-[[2-(4-methylpiperazin-1-yl)-2-oxoethyl]amino]-1,2-dioxopentan-3-yl]amino]-1-oxopropan-2-yl]amino]-2-oxo-1-(tricyclo[3.3.1.13,7]dec-1-yl)ethyl]benzamide; N-[(3,5-dimethyl-1H-pyrazol-4-yl)carbonyl]-3-methyl-L-valyl-N-[(3S)-1-(benzylamino)-4-methyl-1,2-dioxopentan-3-yl]-L-alaninamide
IC50: 0.000003 mM for 3-methyl-N-(quinolin-4-ylcarbonyl)-L-valyl-N-[(3S)-4-methyl-1,2-dioxo-1-([2-oxo-2-[4-(propan-2-yl)piperazin-1-yl]ethyl]amino)pentan-3-yl]-L-alaninamide (pH and temperature not specified in the publication); 0.000003 mM for (3S)-3-([N-[(2S)-3,3-dimethyl-2-(1-oxo-1,3-dihydro-2H-isoindol-2-yl)butanoyl]-L-alanyl]amino)-4-methyl-2-oxo-N-(4-sulfamoylbenzyl)pentanamide (pH and temperature not specified in the publication); 0.000004 mM for N-benzoyl-L-phenylalanyl-N-[(3S)-4-methyl-1,2-dioxo-1-([2-oxo-2-[4-(propan-2-yl)piperazin-1-yl]ethyl]amino)pentan-3-yl]-L-alaninamide (pH and temperature not specified in the publication); 0.000004 mM for 4-([[(3S)-3-([N-[(2S)-3,3-dimethyl-2-(1-oxo-1,3-dihydro-2H-isoindol-2-yl)butanoyl]-L-alanyl]amino)-4-methyl-2-oxopentanoyl]amino]methyl)-N-methylbenzamide (pH and temperature not specified in the publication); 0.000004 mM for (3S)-N-[4-[(dimethylamino)methyl]benzyl]-3-([N-[(2S)-3,3-dimethyl-2-(1-oxo-1,3-dihydro-2H-isoindol-2-yl)butanoyl]-L-alanyl]amino)-4-methyl-2-oxopentanamide (pH and temperature not specified in the publication); 0.000005 mM for N-[(1S)-2-[[(2S)-1-[[(3S)-4-methyl-1-[[2-(4-methylpiperazin-1-yl)-2-oxoethyl]amino]-1,2-dioxopentan-3-yl]amino]-1-oxopropan-2-yl]amino]-2-oxo-1-(tricyclo[3.3.1.13,7]dec-1-yl)ethyl]benzamide (pH and temperature not specified in the publication); 0.000006 mM for N-[(1,1-dimethylpiperidinium-4-yl)carbonyl]-3-methyl-L-valyl-N-[(3S)-1-(benzylamino)-4-methyl-1,2-dioxopentan-3-yl]-L-alaninamide (pH and temperature not specified in the publication); 0.000006 mM for N-benzoyl-3-methyl-L-valyl-N-[(3S)-1-amino-4-methyl-1,2-dioxopentan-3-yl]-L-alaninamide (pH and temperature not specified in the publication); 0.000006 mM for N-benzoyl-3-methyl-L-valyl-N-[(3S)-4-methyl-1,2-dioxo-1-[(4-sulfamoylbenzyl)amino]pentan-3-yl]-L-alaninamide (pH and temperature not specified in the publication); 0.000006 mM for N-benzoyl-L-phenylalanyl-N-[(3S)-1-[[2-(3,4-dihydroisoquinolin-2(1H)-yl)-2-oxoethyl]amino]-4-methyl-1,2-dioxopentan-3-yl]-L-alaninamide (pH and temperature not specified in the publication); 0.000007 mM for (3S)-N-benzyl-3-([N-[(2S)-3,3-dimethyl-2-(1-oxo-1,3-dihydro-2H-isoindol-2-yl)butanoyl]-L-alanyl]amino)-4-methyl-2-oxopentanamide (pH and temperature not specified in the publication); 0.000008 mM for N-benzoyl-3-methyl-L-valyl-N-[(3S)-1-([4-[(dimethylamino)methyl]benzyl]amino)-4-methyl-1,2-dioxopentan-3-yl]-L-alaninamide (pH and temperature not specified in the publication); 0.000008-0.000017 mM for N-benzoyl-L-phenylalanyl-N-[(3S)-1-(cyclohexylamino)-1,2-dioxoheptan-3-yl]-L-alaninamide (pH and temperature not specified in the publication); 0.000009 mM for N-benzoyl-3-methyl-L-valyl-N-[(3S)-1-(benzylamino)-4-methyl-1,2-dioxopentan-3-yl]-L-alaninamide (pH and temperature not specified in the publication); 0.000009 mM for N-benzoyl-L-phenylalanyl-N-[(3S)-4-methyl-1-[[2-(morpholin-4-yl)-2-oxoethyl]amino]-1,2-dioxopentan-3-yl]-L-alaninamide (pH and temperature not specified in the publication); 0.00001 mM for N-benzoyl-L-phenylalanyl-N-[(3S)-4-methyl-1-[[(2S)-1-(4-methylpiperazin-1-yl)-1-oxopropan-2-yl]amino]-1,2-dioxopentan-3-yl]-L-alaninamide (pH and temperature not specified in the publication); 0.000011 mM for N-benzoyl-3-methyl-L-valyl-N-[(3S)-4-methyl-1,2-dioxo-1-[(1H-pyrazol-4-ylmethyl)amino]pentan-3-yl]-L-alaninamide (pH and temperature not specified in the publication); 0.000012 mM for N-benzoyl-L-phenylalanyl-N-[(3S)-1-(benzylamino)-4-methyl-1,2-dioxopentan-3-yl]-L-alaninamide (pH and temperature not specified in the publication); 0.000013 mM for 3-methyl-N-(quinolin-4-ylcarbonyl)-L-valyl-N-[(3S)-1-(cyclohexylamino)-4-methyl-1,2-dioxopentan-3-yl]-L-alaninamide (pH and temperature not specified in the publication); 0.000013 mM for 3-methyl-N-(pyridin-4-ylcarbonyl)-L-valyl-N-[(3S)-1-(cyclohexylamino)-4-methyl-1,2-dioxopentan-3-yl]-L-alaninamide (pH and temperature not specified in the publication); 0.000014 mM for N-benzoyl-3-methyl-L-valyl-N-[(3S)-1-(cyclohexylamino)-4-methyl-1,2-dioxopentan-3-yl]-L-alaninamide (pH and temperature not specified in the publication)
IC50: 0.000014 mM for N-benzoyl-L-phenylalanyl-N-[(3S)-4-methyl-1-[[2-(4-methylpiperazin-1-yl)-2-oxoethyl]amino]-1,2-dioxopentan-3-yl]-L-alaninamide (pH and temperature not specified in the publication); 0.000014 mM for N-benzoyl-L-phenylalanyl-N-[(3S)-4-methyl-1,2-dioxo-1-[[2-oxo-2-(piperidin-1-yl)ethyl]amino]pentan-3-yl]-L-alaninamide (pH and temperature not specified in the publication); 0.000014 mM for N-benzoyl-3-methyl-L-valyl-N-[(3S)-4-methyl-1-[[2-(4-methylpiperazin-1-yl)-2-oxoethyl]amino]-1,2-dioxopentan-3-yl]-L-alaninamide (pH and temperature not specified in the publication); 0.000017 mM for N-benzoyl-3-methyl-L-valyl-N-[(3S)-1-(cyclopropylamino)-4-methyl-1,2-dioxopentan-3-yl]-L-alaninamide (pH and temperature not specified in the publication); 0.000017 mM for N-benzoyl-3-methyl-L-valyl-N-[(3S)-4-methyl-1,2-dioxo-1-[[(1S)-1-phenylethyl]amino]pentan-3-yl]-L-alaninamide (pH and temperature not specified in the publication); 0.000017 mM for N-benzoyl-L-phenylalanyl-N-[(3S)-1-[[2-(4,4-dimethylpiperazin-4-ium-1-yl)-2-oxoethyl]amino]-4-methyl-1,2-dioxopentan-3-yl]-L-alaninamide (pH and temperature not specified in the publication); 0.000018 mM for N-benzoyl-L-phenylalanyl-N-[(3S)-1-(cyclohexylamino)-4-methyl-1,2-dioxopentan-3-yl]-L-alaninamide (pH and temperature not specified in the publication); 0.000018 mM for 3-methyl-N-(quinolin-4-ylcarbonyl)-L-valyl-N-[(3S)-1-(benzylamino)-4-methyl-1,2-dioxopentan-3-yl]-L-alaninamide (pH and temperature not specified in the publication); 0.00002 mM for 3-methyl-N-(naphthalen-1-ylcarbonyl)-L-valyl-N-[(3S)-1-(cyclohexylamino)-4-methyl-1,2-dioxopentan-3-yl]-L-alaninamide (pH and temperature not specified in the publication); 0.00002 mM for N-(naphthalen-1-ylcarbonyl)-L-phenylalanyl-N-[(3S)-4-methyl-1-[[2-(4-methylpiperazin-1-yl)-2-oxoethyl]amino]-1,2-dioxopentan-3-yl]-L-alaninamide (pH and temperature not specified in the publication); 0.000024 mM for N-benzoyl-3-methyl-L-valyl-N-[(3S)-4-methyl-1-(methylamino)-1,2-dioxopentan-3-yl]-L-alaninamide (pH and temperature not specified in the publication); 0.000042 mM for N-benzoyl-b,b-dimethyl-L-phenylalanyl-N-[(3S)-1-(benzylamino)-4-methyl-1,2-dioxopentan-3-yl]-L-alaninamide (pH and temperature not specified in the publication); 0.000047 mM for N-benzoyl-3-methyl-L-valyl-N-[(3S)-4-methyl-1,2-dioxo-1-[[4-(trifluoromethyl)benzyl]amino]pentan-3-yl]-L-alaninamide (pH and temperature not specified in the publication); 0.000055 mM for N-benzoyl-L-phenylalanyl-N-[(3S)-4-methyl-1,2-dioxo-1-(tetrahydro-2H-pyran-4-ylamino)pentan-3-yl]-L-alaninamide (pH and temperature not specified in the publication); 0.000065 mM for N-benzoyl-L-phenylalanyl-N-[(3S)-2-oxo-1-(pyrrolidin-1-yl)heptan-3-yl]-L-alaninamide (pH and temperature not specified in the publication); 0.000067 mM for N-[(3,5-dimethyl-1H-pyrazol-4-yl)carbonyl]-3-methyl-L-valyl-N-[(3S)-1-(benzylamino)-4-methyl-1,2-dioxopentan-3-yl]-L-alaninamide (pH and temperature not specified in the publication); 0.000115 mM for N-benzoyl-L-phenylalanyl-N-[(3S)-4-methyl-1-[(1-methylpiperidin-4-yl)amino]-1,2-dioxopentan-3-yl]-L-alaninamide (pH and temperature not specified in the publication); 0.000117 mM for N-benzoyl-3-methyl-L-valyl-N-[(3S)-4-methyl-1,2-dioxo-1-[[(1R)-1-phenylethyl]amino]pentan-3-yl]-L-alaninamide (pH and temperature not specified in the publication); 0.000164 mM for N-benzoyl-L-phenylalanyl-N-[(3S)-1-(cyclohexylamino)-4-methyl-1,2-dioxopentan-3-yl]-L-norvalinamide (pH and temperature not specified in the publication); 0.00019 mM for 3-methyl-N-[(1-methylpiperidin-4-yl)carbonyl]-L-valyl-N-[(3S)-1-(benzylamino)-4-methyl-1,2-dioxopentan-3-yl]-L-alaninamide (pH and temperature not specified in the publication); 0.000997 mM for N-benzoyl-L-phenylalanyl-N-[(3S)-1,2-dioxo-1-(pyrrolidin-1-yl)heptan-3-yl]-L-alaninamide (pH and temperature not specified in the publication); 0.00917 mM for N-benzoyl-L-phenylalanyl-N-[(3S)-1-(cyclohexylamino)-4,4-dimethyl-1,2-dioxopentan-3-yl]-L-alaninamide (pH and temperature not specified in the publication)
Application: drug development (the enzyme is a target for design and development of specific inhibitors for treatment of allergic asthma)
Names used: Der p 1; dust mite peptidase allergen Der p 1